L-serine biosynthesis in Laribacter hongkongensis (strain HLHK9)

Class: Amino-acid biosynthesis

Sub-pathway: L-serine from 3-phospho-D-glycerate
Step 2 of 3: Phosphoserine aminotransferase, gene serC (LHK_01839), UniProt C1D8N3, EC 2.6.1.52
  O-phospho-L-serine + 2-oxoglutarate = 3-phosphooxypyruvate + L-glutamate [RHEA:14329]
  4-(phosphooxy)-L-threonine + 2-oxoglutarate = (R)-3-hydroxy-2-oxo-4-phosphooxybutanoate + L-glutamate [RHEA:16573]
  Cofactors: pyridoxal 5'-phosphate
  Location: Cytoplasm
  Function: Catalyzes the reversible conversion of 3-phosphohydroxypyruvate to phosphoserine and of 3-hydroxy-2-oxo-4-phosphonooxybutanoate to phosphohydroxythreonine.
  Evidence for the pathway: by sequence model
